# CNOT4 (CCR4-NOT transcription complex subunit 4)

Organism: Homo sapiens
Source: CollecTRI
Content: signed transcription factor to target gene interactions collected from curated and text-mined resources

Targets with no sign in the literature, counted as activated by default (1):
- APP (amyloid beta precursor protein): ExTRI; PMID 22159038
